Atg10 (MGI:MGI:1914045)
Organism: Mus musculus
Type: Gene Ontology causal activity model

Annotated activities:
- Atg10 acts causally upstream of or within protein lipidation [PMID 12890687]
- Atg10 acts causally upstream of or within positive regulation of protein modification process [PMID 12890687]
- Atg10 has protein binding; input Atg12 [PMID 12482611]
- Atg10 has protein binding; input Atg5 [PMID 12482611]
- Atg10 has protein binding; input Atg7 [PMID 12482611]
- Atg10 has protein binding [PMID 12890687]